MNXR176220: RXN-11945.c

Reaction: thiosulfate (MNXM1094289) + H2O (WATER) = sulfate (MNXM58) + 2 e(-) (MNXM861)
Not balanced or not checked.

The same reaction in each source database:
- ModelSEED rxn22255 (RXN-11945.c): Sulfate + 3 H+ + 2 e- = H2O + H2S2O3
